Target: BTBD3
Organism: Homo sapiens
Identifier: Q9Y2F9
Protein name: BTB/POZ domain-containing protein 3

Regulation collected from pathway and interaction resources:
AR (Androgen receptor) regulates transcription of BTBD3 [HTRIdb; PMID 20610535]
E2F4 (Transcription factor E2F4) regulates transcription of BTBD3 [HTRIdb; PMID 17531812]
LHX2 (LIM/homeobox protein Lhx2) induces transcription of BTBD3 [Pavlidis2021; PMID 28122236]
hsa-miR-181c targets the mRNA of BTBD3 [miRTarBase; PMID 21720722]
Binding partners, no direction known: PLXNB3 [HPRD, SPIKE; PMID 12421765, 17145710]

Intercellular roles and location: intracellular